Curated chemical-gene interactions, Comparative Toxicogenomics Database
Organism: Homo sapiens

The compound results in decreased activity of protein:
- FGFR1, FLT1 (PMID 21517068)

The compound analog results in decreased activity of protein:
- FGFR1 (PMID 21517068)

Interactions in context:
- the compound analog promotes the reaction [FGF2 protein results in increased phosphorylation of AKT1 protein] (PMID 21517068)
- the compound promotes the reaction [FGF2 protein results in increased phosphorylation of AKT1 protein] (PMID 21517068)
- the compound analog inhibits the reaction [FGF2 protein results in increased phosphorylation of FGFR1 protein] (PMID 21517068)
- the compound inhibits the reaction [FGF2 protein results in increased phosphorylation of FGFR1 protein] (PMID 21517068)
- the compound inhibits the reaction [FGF2 protein results in increased phosphorylation of MAPK1 protein] (PMID 21517068)
- the compound inhibits the reaction [FGF2 protein results in increased phosphorylation of MAPK3 protein] (PMID 21517068)

Effects on cell and tissue processes:
- the compound analog results in decreased cell population proliferation, in Pancreas, Cell Line, Tumor (PMID 21517068)
- the compound analog results in decreased cell population proliferation, in Urinary Bladder, Cell Line, Tumor (PMID 21517068)
- the compound analog results in decreased cell population proliferation, in Lung, Cell Line (PMID 21517068)
- the compound results in decreased cell population proliferation, in Pancreas, Cell Line, Tumor (PMID 21517068)
- the compound results in decreased cell population proliferation, in Urinary Bladder, Cell Line, Tumor (PMID 21517068)
- the compound results in decreased cell population proliferation, in Lung, Cell Line (PMID 21517068)

Compound: ethyl 8-oxo-8H-acenaphtho(1,2-b)pyrrole-9-carboxylate (MeSH C560274)
